Reaction: (6R)-5,10-methylenetetrahydrofolyl-(gamma-L-Glu)(n) (MNXM1088856) + reduced [electron-transfer flavoprotein] (MNXM1090204) + glycine (MNXM29) = (6S)-5,6,7,8-tetrahydrofolyl-(gamma-L-Glu)(n) (MNXM1088934) + oxidized [electron-transfer flavoprotein] (MNXM1090203) + sarcosine (MNXM300)
Not balanced or not checked.
Compounds:
- (6R)-5,10-methylenetetrahydrofolyl-(gamma-L-Glu)(n) (MNXM1088856; rheaP:13257)
- reduced [electron-transfer flavoprotein] (MNXM1090204; rheaG:10686)
- glycine (MNXM29; chebi:57305), C2H5NO2, charge 0, SMILES [NH3+]CC(=O)[O-]
- (6S)-5,6,7,8-tetrahydrofolyl-(gamma-L-Glu)(n) (MNXM1088934; rheaP:14738)
- oxidized [electron-transfer flavoprotein] (MNXM1090203; rheaG:10685)
- sarcosine (MNXM300; chebi:57433), C3H7NO2, charge 0, SMILES C[NH2+]CC(=O)[O-]

The same reaction in each source database:
- Rhea: (6S)-5,6,7,8-tetrahydrofolyl-(gamma-L-Glu)(n) + sarcosine + oxidized [electron-transfer flavoprotein] + H(+) = (6R)-5,10-methylenetetrahydrofolyl-(gamma-L-Glu)(n) + reduced [electron-transfer flavoprotein] + glycine

Names: sarcosine dehydrogenase
EC numbers: 1.5.8.3 (sarcosine dehydrogenase)
Source identifiers: Rhea 19793
MetaNetX MNXR166046
